Text mining of the figure suggests these Homo sapiens genes: PPP3CB, PPP3CA, BAD, YWHAQ, MAPK10, PPP3R2, MAPK8, PPP3CC, MAPK9, PPP3R1

Caption: Targeted proteomics analysis of experimental rat glaucoma. As an effort to explore specific protein interactions in an experimental rat model of glaucoma, 14-3-3-containing retinal protein complexes were eluted using co-immunoprecipitation and recombinant protein-based affinity pull-down for subsequent analysis by mass spectrometry. Based on the proteomics data and in vivo treatment experiments in rats, 14-3-3 proteins were found to control the subcellular localization of and function of Bad in a phosphorylation-dependent manner, and thereby constitute an important regulatory pathway of RGC death signaling during glaucomatous neurodegeneration. This flow diagram has recently been published ().
Paper: A Proteomics View of the Molecular Mechanisms and Biomarkers of Glaucomatous Neurodegeneration. Gülgün Tezel. Prog Retin Eye Res. ;35:18-43. PMC3648603, Figure 5
Pathway figure: Targeted proteomics analysis of experimental rat glaucoma
